Beta-catenin signaling controls metastasis in Braf-activated Pten-deficient melanomas
β-catenin signaling controls metastasis in Braf-activated Pten-deficient melanomas. William E. Damsky, et al. Cancer Cell. ;20(6):741-754. PMC3241928, F8

(A) Pten/Braf/Bcat-STA melanomas are characterized by rapid growth, high degree of melanocytic differentiation, and extensive metastasis. These phenotypes are associated with increased MAPK/Erk and PI3K/Akt signaling as well as elevated Mitf and Pin1 levels. Bold text: relatively increased levels and/or activity compared to other models, blue shading: relatively decreased compared to other models, red shading: genetically inactivated, *: stabilized.(B) Pten/Braf melanomas exhibit rapid tumor growth, but only intermediate melanocytic differentiation and metastasis. Signaling pathway activation, Mitf, and Pin1 are intermediate in this model.(C) Pten/Braf/Bcat-KO melanomas exhibit tumor growth, but significantly reduced melanocytic differentiation and almost no metastasis. Inactivation of β-catenin in this model is associated with reduced PI3K/Akt signaling and Mitf levels.(D) Braf/Bcat-STA melanomas are characterized by long latency and slow tumor growth, as well as lack of metastases. These tumors are differentiated and heavily pigmented due to high Mitf levels, but show reduced PI3K/Akt pathway activation.(E) A three-pathway synergy is observed when MAPK/Erk, PI3K/Akt, and β-catenin/Mitf signaling pathways are simultaneously activated in melanoma. If any of these three changes is not present, the metastatic melanoma phenotype is abrogated.

Possible Homo sapiens genes, matched automatically to the figure's text: PTEN, BRAF, PIN1, MITF, CTNNB1, ME1
